SynGO synapse annotation of Rps13
Organism: Rattus norvegicus
Type: Gene Ontology causal activity model
Rationale: 18/5/2018 Pim rule: NAS_CPLX_1 rationale: Ribosomes are present in the axonal compartment (Fig.1, RL22 used as marker protein using the RiboTag mouse line; electron and fluorescence microscopy) and protein translation is shown to occur in this compartment (PMID:27321671). RS13 is a generally accepted constituent of the ribosome. No functions of RS13 are known independent from the ribosomal complex. Inference to term "ribosome (GO:0005840)" part_of "presynapse (GO:0098793)" is trivial. C_ref CC: SynGO ID #1681 ("presynaptic ribosome") P_inf CC: SynGO ID #613 P_inf CC additional: - Bayes et al.(2012), PMID:23071613, TableS1, prep:psd - Distler et al.(2014), PMID:25211037, Table S1, prep:synapse Complex membership: RS13 protein is a fixed member of the 40S ribosomal subunit complex. - Shown in crystal structure (PMID:28138070, see Fig.1, name: us15) - GO annotations to "structural constituent of ribosome (GO:0003735)" (ISO and IEA). Experimental description: "PSD fractions were prepared from rat forebrains largely as previously described (4, 9)." p. 21004

Annotated activities:
1. activity of Rps13 [author statement without traceable support: PMID 15020595]
   occurs in: ribosome (part of presynapse) [PMID 15020595]

Gene products: Rps13